Pathway: UMP biosynthesis via salvage pathway
Organism: Shewanella denitrificans (strain OS217 / ATCC BAA-1090 / DSM 15013)

Class: Pyrimidine metabolism

Sub-pathway: UMP from uracil
Step 1 of 1: Uracil phosphoribosyltransferase, gene upp (Sden_2093), UniProt Q12MF1, EC 2.4.2.9
  UMP + diphosphate = 5-phospho-alpha-D-ribose 1-diphosphate + uracil [RHEA:13017]
  Cofactors: Mg(2+)
  Regulation: Allosterically activated by GTP.
  Function: Catalyzes the conversion of uracil and 5-phospho-alpha-D-ribose 1-diphosphate (PRPP) to UMP and diphosphate.
  Evidence for the pathway: by sequence model

Sub-pathway: UMP from uridine
Step 1 of 1: Uridine kinase, gene udk (Sden_2054), UniProt Q12MJ0, EC 2.7.1.48
  uridine + ATP = UMP + ADP + H(+) [RHEA:16825]
  cytidine + ATP = CMP + ADP + H(+) [RHEA:24674]
  Location: Cytoplasm
  Evidence for the pathway: by sequence model
